trehalose degradation II (cytosolic) (MetaCyc pathway)

3 reactions in ModelSEED biochemistry, ordered through shared intermediates.

1. ATP + D-Glucose <=> ADP + H+ + D-glucose-6-phosphate
  ATP:D-glucose 6-phosphotransferase, rxn00216; EC 2.7.1.1, 2.7.1.2; dG'0 -3.3 +/- 0.3 kcal/mol (openTECR)
2. H2O + TRHL <=> beta-D-Glucose + alpha-D-Glucose
  alpha,alpha-trehalose glucohydrolase, rxn27381; EC 3.2.1.28; dG'0 -2.8 +/- 0.1 kcal/mol (openTECR)
3. ATP + beta-D-Glucose <=> ADP + H+ + beta-D-Glucose 6-phosphate
  ATP:beta-D-glucose 6-phosphotransferase, rxn01169; EC 2.7.1.1, 2.7.1.2; dG'0 -3.3 +/- 0.3 kcal/mol (openTECR)

Classes: Trehalose Degradation; Polysaccharide Biosynthesis; Sugar Degradation; Glycan Biosynthesis; Glycan Pathways; Carbohydrate Degradation; Carbohydrate Biosynthesis; Degradation/Utilization/Assimilation

Contained in: chitin biosynthesis